AZU1
Organism: Homo sapiens
Identifier: P20160
Protein name: Azurocidin

Regulation collected from pathway and interaction resources:
1. TTK (Dual specificity protein kinase TTK) acts on AZU1 [HPRD, PhosphoPoint; PMID 15304323]

Intercellular roles and location: ecm, extracellular, intracellular, secreted, secreted enzyme, secreted peptidase